OFD1: innate immunity interactions
Curated in InnateDB. Organism: Homo sapiens.

- OFD1 physically associates with PLK1 (physical association). coimmunoprecipitation, epithelial cell, embryonic kidney cell line, PMID 21988832